Organism: Escherichia coli O6:K15:H31 (strain 536 / UPEC)

Member: Glycerol-3-phosphate dehydrogenase [NAD(P)+], gene gpsA (ECP_3709), UniProt Q0TBJ8, EC 1.1.1.94
  dihydroxyacetone phosphate + NADH + H(+) => sn-glycerol 3-phosphate + NAD(+) [RHEA:11092]
  dihydroxyacetone phosphate + NADPH + H(+) => sn-glycerol 3-phosphate + NADP(+) [RHEA:11096]
  Location: Cytoplasm
  Function: Catalyzes the reduction of the glycolytic intermediate dihydroxyacetone phosphate (DHAP) to sn-glycerol 3-phosphate (G3P), the key precursor for phospholipid synthesis.
  Evidence for the pathway: by sequence model

Pathway: glycerophospholipid metabolism (membrane lipid metabolism) in Escherichia coli O6:K15:H31 (strain 536 / UPEC).
